# Diclofenac Drug Metabolism Action Pathway (PW144703)

Organism: Homo sapiens
Category: Drug Action

## Compounds and other labels in the diagram
Diclofenac